Category: Mixed Oligodendroglioma-Astrocytoma
Organism: Homo sapiens
Source: DisGeNet, disease

Members (6):
1. DTX1, GDNF, HES1, HEY1, IDH1, IDH2